PPI network analysis of total DEGs in ELMOD3mut and ELMOD3corrected iPSCs
Gene regulation analysis of patient-derived iPSCs and its CRISPR-corrected control provides a new tool for studying perturbations of ELMOD3 c.512A>G mutation during the development of inherited hearing loss. Xianlin Liu, et al. PLoS One. 2023;18(9):e0288640. PMC10501637, F5

(A-F) PPI network of up-regulated DEGs and modules 1–5 identified from the whole PPI network. (A) the whole PPI network of up-regulated DEGs. (B) GPCR ligand binding. (C) GPCR downstream signalling. (D) Post-translational protein phosphorylation. (E) Ntermediate filament cytoskeleton organization. (F) mesenchyme migration. (G-L) PPI network of down-regulated DEGs and modules 1–5 identified from the whole PPI network. (G) the whole PPI network of down-regulated DEGs. (H) GPCR ligand binding. (I) cAMP signaling pathway. (J) Ephrin receptor signaling pathway. (K) Chloride transport. (L) Neuroactive ligand-receptor interaction.

Candidate Homo sapiens genes, from OCR of the figure and alias matching: CNR1, CXCL2, GALR1, KNG1, CXCL6, POMC, ANXA1, NMU, GRPR, TAC1, CCK, XCL2, EDN1, EDNRB, GNA15, RLN2, ACTC1, CALCA, SCT, ADM, MYL7, VIM, SPP1, IGFBP5, PRPH, NEFL, KCNMA1, FAM20A, PCSK9, EFNA1, SHC3, EPHA8, APLN, AGT, CX3CL1, GRM4, BDKRB2, ADORA1, AVPR2, EFNA3, LPAR6, CHRM3, RS1, ATP1A4, GABRA3, CCKBR, EPHA3, CLDN4, GABRB2, PTAFR, ATP2B2
